A KEGG ortholog group

Name of this ortholog: small nucleolar RNA SNORA26
KEGG ortholog K28398
Symbol: SNORA26

Genes in model organisms
* Homo sapiens (human): 124900185, 124900247, 124900447, 124900448, 124900463, 124900464, 124900563, SNORA26
